EC 2.8.3.19: CoA:oxalate CoA-transferase (BRENDA)

Mullins, E.A.; Sullivan, K.L.; Kappock, T.J. Function and X-ray crystal structure of Escherichia coli YfdE (2013), PLoS ONE, 8, e67901.
Organisms: Escherichia coli
Protein: yfdE (P76518)
Natural substrates and products: acetate + oxalyl-CoA -> acetyl-CoA + oxalate
Substrates and products: the enzyme shows low activity with formyl-CoA and acetate or oxalate, no activity with acetyl-CoA and succinate, formyl-CoA and succinate, or succinyl-CoA and oxalate; oxalate + acetyl-CoA <=> oxalyl-CoA + acetate
KM: 0.017 mM for acetyl-CoA (at pH 6.7 and 25°C); 22 mM for oxalate (at pH 6.7 and 25°C)
kcat: 11 s-1 for acetyl-CoA (at pH 6.7 and 25°C); 15 s-1 for oxalate (at pH 6.7 and 25°C)
kcat/KM: 0.68 mM-1 s-1 for oxalate (at pH 6.7 and 25°C); 650 mM-1 s-1 for acetyl-CoA (at pH 6.7 and 25°C)
Specific activity: 9.5 µmol/min/mg (at pH 6.7 and 25°C)
Subunits: dimer (x-ray crystallography); homodimer (x-ray crystallography)
Crystal structure: hanging drop vapor diffusion method, using 0.1 M Tris-HCl, pH 8.5, 0.2 M MgCl2, and 20% (w/v) PEG 8000; hanging drop vapor diffusion method, using 0.1 M Tris-NHCl, pH 8.5, 0.2 M MgCl2, and 20% (w/v) PEG 8000
Cloning: expressed in Escherichia coli BL21(DE3) or C41(DE3) cells
Purification: ammonium sulfate precipitation, DEAE Sepharose column chromatography, and Cibacron Blue 3GA column chromatography; ammonium sulfate precipitation, Ni-NTA column chromatography, and Cibacron Blue 3GA column chromatography
Names used: acetyl-CoA:oxalate CoA transferase; acetyl-CoA:oxalate CoA-transferase; ACOCT; YfdE